POLR1C (polymerase (RNA) I polypeptide C, 30kDa)
Signalling relations curated in SPIKE. Organism: Homo sapiens.

- Member of: RNA Polymerase I (complex); RNA Polymerase I Holoenzyme (Human) (complex)
- Interacts with: NFKBIB (Y2H) [PMID 14743216, 17145710]; POLR1D (IP) [PMID 16189514]; CIAO1 (IP) [PMID 17353931]; PHLDA3 (IP) [PMID 17353931]; GSTK1 (IP) [PMID 17353931]; POLR1E (IP) [PMID 17353931]; NME1 (IP) [PMID 16189514]; WRN (IP) [PMID 11971179]